Organism: Leptospira borgpetersenii serovar Hardjo-bovis (strain JB197)

Sub-pathway: cob(II)yrinate a,c-diamide from sirohydrochlorin (anaerobic route)
Step 6 of 10: Cobalt-precorrin-5B C(1)-methyltransferase, gene cbiD (LBJ_4180), UniProt Q04NF4, EC 2.1.1.195
  Co-precorrin-5B + S-adenosyl-L-methionine = Co-precorrin-6A + S-adenosyl-L-homocysteine [RHEA:26285]
  Function: Catalyzes the methylation of C-1 in cobalt-precorrin-5B to form cobalt-precorrin-6A.
  Evidence for the pathway: by sequence model

Pathway: adenosylcobalamin biosynthesis (cofactor biosynthesis) in Leptospira borgpetersenii serovar Hardjo-bovis (strain JB197).
